Sra1, steroid receptor RNA activator 1 (Mus musculus)
=====================================================

Lipid-related gene in the LIPID MAPS Proteome Database (LMP003209). Gene ID 24068. UniProt Q80VJ2.

Synonyms: AA959952; Sra; Srap; Straa1; Strra1
Map Location: 18 B2 18
Function: Functional RNA which acts as a transcriptional coactivator that selectively enhances steroid receptor-mediated transactivation ligand-independently through a mechanism involving the modulating N-terminal domain (AF-1) of steroid receptors. Also mediates transcriptional coactivation of steroid receptors ligand- dependently through the steroid-binding domain (AF-2). Enhances cellular proliferation and differentiation and promotes apoptosis in vivo. May play a role in tumorigenesis (By similarity).
Similarity: Belongs to the SRA1 family.
Subcellular Location: Nucleus . Cytoplasm .
Subunit: SRA1 RNA exists in a ribonucleoprotein complex containing NCOA1. The RNA also forms a complex with PUS1 and RARG in the nucleus. Interacts with AR. {ECO:0000250 UniProtKB:Q6QGW5, ECO:0000250 UniProtKB:Q9HD15, ECO:0000269 PubMed:15327771}.
GO function: DNA binding (IDA); ligand-dependent nuclear receptor transcription coactivator activity (IDA); thyroid hormone receptor activator activity (IDA); transcription coactivator activity (ISS); transcription cofactor activity (ISO)
GO process: apoptotic process (IEA); cell differentiation (ISS); cell proliferation (ISS); positive regulation of receptor activity (IDA); positive regulation of transcription from RNA polymerase II promoter (IDA); regulation of apoptotic process (ISS); regulation of transcription from RNA polymerase II promoter (ISO); transcription, DNA-templated (IEA)
GO component: cell leading edge (IDA); intercellular bridge (IEA); microtubule cytoskeleton (IEA); nucleus (ISS); plasma membrane (IEA); ribonucleoprotein complex (ISS); steroid hormone aporeceptor complex (ISO); transcription factor complex (IDA)
Domains: Steroid receptor RNA activator-protein/coat protein complex II, Sec31